Curated chemical-gene interactions, Comparative Toxicogenomics Database
Organism: Rattus norvegicus

The compound results in increased oxidation of protein:
- Abca5, Acp5, Agrn, Ap2a2, Apba1, Apob, Arnt2, Avpr1b, Brca2, Cacna1e, Cacna1h, Cacnb2, Carm1, Cep83, Cep95, Clrn1, Clu, Cttnbp2, Ddx52, Dlgap4, Dnah7, Dnmt1, Dscam, Eaf2, Ephx2, Evl, Fam221b, Fasn, Fra10ac1, Gabra5, Glg1, Golga4, Grm7, Gucy2e, Hadha, Hgs, Hist1h2bg, Hnrnpm, Hormad1, Ilk, Iqsec3, Itpr3, Kat6a, Khdrbs2, Klk8, Mprip, Mtfr1, Mtor, Mybpc3, Nbr1, Nf1, Nos1, Oma1, Pds5a, Pi4ka, Pif1, Plb1, Plekhg5, Ppp1r37, Prss30, Rab29, Ran, Rexo5, Ryr2, Sclt1, Scn8a, Secisbp2, Sfrp4, Smc1a, Speg, Svep1, Synrg, Sytl4, Trim40, Trpm1, Trpm7, Unc13a, Vgf, Vim, Wdr7, Whrn, Ythdc1, Zfp148, Zfp518a (PMID 28086193)
- Pten (PMID 17302912)

The compound results in increased expression of mRNA:
- Avp, Crh, Crhr1, Nr4a1 (PMID 10460269)
- Nos1 (PMID 19038279)

The compound results in increased activity of protein:
- Casp3 (PMID 15686499)
- Slc12a2 (PMID 25817889)
- Tgfb1 (PMID 11994256)

The compound results in decreased expression of protein:
- Anxa2 (PMID 21204247)
- Tgfb1 (PMID 11994256)

The compound results in increased phosphorylation of protein:
- Akt1 (PMID 17302912)

The compound results in increased expression of:
- Gsta2 (PMID 15357004)

The compound results in increased expression of protein:
- Gsta2 (PMID 12446173)

The compound results in increased secretion of protein alternative form:
- Pomc (PMID 10460269)

The compound affects the expression of protein:
- Rps12 (PMID 21204247)

The compound results in increased secretion of protein:
- Sst (PMID 17961553)

The compound results in decreased expression of mRNA:
- Tgfb1 (PMID 11994256)

Interactions in context:
- Wortmannin inhibits the reaction [the compound results in increased phosphorylation of AKT1 protein] (PMID 17302912)
- CALCA protein results in increased susceptibility to the compound (PMID 8581270)
- CRH protein affects the reaction [the compound results in increased secretion of POMC protein alternative form] (PMID 10460269)
- the compound results in increased localization of and results in increased activity of NFE2L2 protein (PMID 12446173)
- [the compound co-treated with Staurosporine] results in decreased expression of PRKCA protein (PMID 11994256)
- Staurosporine inhibits the reaction [the compound results in increased phosphorylation of PRKCA protein] (PMID 11994256)
- the compound results in increased phosphorylation of and results in increased expression of SLC12A2 protein (PMID 25817889)
- 2-phenyl-4,4,5,5-tetramethylimidazoline-1-oxyl-3-oxide inhibits the reaction [the compound results in decreased expression of TGFB1 mRNA] (PMID 11994256)
- 2-phenyl-4,4,5,5-tetramethylimidazoline-1-oxyl-3-oxide inhibits the reaction [the compound results in decreased expression of TGFB1 protein] (PMID 11994256)

Effects on cell and tissue processes:
- [the compound results in increased abundance of Nitric Oxide] which results in increased apoptotic DNA fragmentation, in Cerebral Cortex, Neurons, Cells, Cultured (PMID 8731160)
- [the compound results in increased abundance of Nitric Oxide] which results in increased apoptotic DNA fragmentation, in Kidney Glomerulus, Mesangial Cells, Cells, Cultured (PMID 8982730)
- AKT1 protein affects the reaction [the compound inhibits the reaction [Etoposide results in increased apoptotic process]], in Cerebral Cortex, Neurons, Cells, Cultured (PMID 17302912)
- the compound inhibits the reaction [Etoposide results in increased apoptotic process], in Cerebral Cortex, Neurons, Cells, Cultured (PMID 17302912)
- the compound inhibits the reaction [PTEN protein results in increased apoptotic process], in Cerebral Cortex, Neurons, Cells, Cultured (PMID 17302912)
- [the compound results in increased abundance of Nitric Oxide] which results in increased apoptotic process, in Cerebral Cortex, Neurons, Cells, Cultured (PMID 8731160)
- [the compound results in increased abundance of Nitric Oxide] which results in increased apoptotic process, in Kidney Glomerulus, Mesangial Cells, Cells, Cultured (PMID 8982730)
- the compound inhibits the reaction [Adenosine Triphosphate results in increased calcium ion import], in Myocytes, Cardiac, Cells, Cultured (PMID 28086193)
- the compound promotes the reaction [1-palmitoyl-2-oleoyl-glycero-3-phosphatidic acid results in increased calcium ion import], in Myocytes, Cardiac, Cells, Cultured (PMID 28086193)
- 1,3-dihydroxy-4,4,5,5-tetramethyl-2-(4-carboxyphenyl)tetrahydroimidazole inhibits the reaction [the compound inhibits the reaction [benzyloxycarbonylleucyl-leucyl-leucine aldehyde results in increased cell death]], in PC12 Cells (PMID 15725397)
- Ascorbic Acid inhibits the reaction [the compound inhibits the reaction [benzyloxycarbonylleucyl-leucyl-leucine aldehyde results in increased cell death]], in PC12 Cells (PMID 15725397)
- Ciclopirox inhibits the reaction [the compound results in increased cell death], in Astrocytes, Cells, Cultured (PMID 12243770)
- the compound inhibits the reaction [benzyloxycarbonylleucyl-leucyl-leucine aldehyde results in increased cell death], in PC12 Cells (PMID 15725397)
- the compound results in increased cell death, in Astrocytes, Cells, Cultured (PMID 12243770)
- the compound results in increased cell death, in Pulmonary Alveoli, Epithelial Cells, Cell Line (PMID 11350828)
- manganese(III)-tetrakis(4-benzoic acid)porphyrin inhibits the reaction [the compound inhibits the reaction [benzyloxycarbonylleucyl-leucyl-leucine aldehyde results in increased cell death]], in PC12 Cells (PMID 15725397)
- the compound affects glutathione metabolic process, in Cerebellar Cortex, Interneurons, Cells, Cultured (PMID 15686499)
- [the compound affects glutathione metabolic process] which results in decreased abundance of Glutathione, in Cerebellar Cortex, Interneurons, Cells, Cultured (PMID 15686499)
- the compound inhibits the reaction [p-Methoxy-N-methylphenethylamine results in increased leukocyte tethering or rolling], in Venules, Leukocytes (PMID 8548905)
- the compound results in increased lipid catabolic process, in Myocytes, Cardiac, Cells, Cultured (PMID 28086193)
- [the compound results in increased lipid catabolic process] which results in increased abundance of 2E,4Z,7Z-decatrienal, in Myocytes, Cardiac, Cells, Cultured (PMID 28086193)
- [the compound results in increased lipid catabolic process] which results in increased abundance of caprylic aldehyde, in Myocytes, Cardiac, Cells, Cultured (PMID 28086193)
- [the compound results in increased lipid catabolic process] which results in increased abundance of decanaldehyde, in Myocytes, Cardiac, Cells, Cultured (PMID 28086193)
- [the compound results in increased lipid catabolic process] which results in increased abundance of Glyoxal, in Myocytes, Cardiac, Cells, Cultured (PMID 28086193)
- [the compound results in increased lipid catabolic process] which results in increased abundance of nonanal, in Myocytes, Cardiac, Cells, Cultured (PMID 28086193)
- [the compound results in increased lipid catabolic process] which results in increased abundance of pentanal, in Myocytes, Cardiac, Cells, Cultured (PMID 28086193)
- [the compound results in increased lipid catabolic process] which results in increased abundance of undecanal, in Myocytes, Cardiac, Cells, Cultured (PMID 28086193)
- the compound results in increased lipid droplet formation, in Myocytes, Cardiac, Cells, Cultured (PMID 28086193)
- pepstatin promotes the reaction [the compound results in increased lipid droplet formation], in Myocytes, Cardiac, Cells, Cultured (PMID 28086193)
- the compound results in increased NADH oxidation, in Cerebellar Cortex, Interneurons, Cells, Cultured (PMID 15686499)
- the compound results in increased negative regulation of calcium ion transmembrane transport via high voltage-gated calcium channel, in Brain, Synaptosomes, Microsomes (PMID 15686499)
- 3-Pyridinecarboxylic acid, 1,4-dihydro-2,6-dimethyl-5-nitro-4-(2-(trifluoromethyl)phenyl)-, Methyl ester inhibits the reaction [the compound results in increased negative regulation of cytosolic calcium ion concentration], in Cerebellar Cortex, Interneurons, Cells, Cultured (PMID 15686499)
- FPL 64176 inhibits the reaction [the compound results in increased negative regulation of cytosolic calcium ion concentration], in Cerebellar Cortex, Interneurons, Cells, Cultured (PMID 15686499)
- the compound results in increased negative regulation of cytosolic calcium ion concentration, in Cerebellar Cortex, Interneurons, Cells, Cultured (PMID 15686499)
- manganese(III)-tetrakis(4-benzoic acid)porphyrin inhibits the reaction [the compound results in increased negative regulation of cytosolic calcium ion concentration], in Cerebellar Cortex, Interneurons, Cells, Cultured (PMID 15686499)
- Potassium Chloride deficiency inhibits the reaction [the compound results in increased negative regulation of cytosolic calcium ion concentration], in Cerebellar Cortex, Interneurons, Cells, Cultured (PMID 15686499)
- the compound affects nucleoside phosphate metabolic process, in Cerebellar Cortex, Interneurons, Cells, Cultured (PMID 15686499)
- [the compound affects nucleoside phosphate metabolic process] which results in decreased abundance of Adenine Nucleotides, in Cerebellar Cortex, Interneurons, Cells, Cultured (PMID 15686499)
- the compound affects positive regulation of cell death, in Myocytes, Cardiac, Cells, Cultured (PMID 27816693)
- the compound affects the reaction [Daunorubicin results in increased positive regulation of cell death], in Myoblasts, Cardiac, Cell Line (PMID 27816693)
- the compound affects the reaction [Daunorubicin results in increased positive regulation of cell death], in Myocytes, Cardiac, Cells, Cultured (PMID 27816693)
- the compound affects the reaction [Doxorubicin results in increased positive regulation of cell death], in Myocytes, Cardiac, Cells, Cultured (PMID 27816693)
- the compound results in increased positive regulation of cell death, in Myocytes, Cardiac, Cells, Cultured (PMID 27816693)
- CAT protein inhibits the reaction [the compound results in increased positive regulation of cytosolic calcium ion concentration], in Cerebellar Cortex, Interneurons, Cells, Cultured (PMID 15686499)
- Egtazic Acid inhibits the reaction [the compound results in increased positive regulation of cytosolic calcium ion concentration], in Cerebellar Cortex, Interneurons, Cells, Cultured (PMID 15686499)
- the compound inhibits the reaction [Potassium Chloride results in increased positive regulation of cytosolic calcium ion concentration], in Cerebellar Cortex, Interneurons, Cells, Cultured (PMID 15686499)
- the compound results in increased positive regulation of cytosolic calcium ion concentration, in Cerebellar Cortex, Interneurons, Cells, Cultured (PMID 15686499)
- manganese(III)-tetrakis(4-benzoic acid)porphyrin inhibits the reaction [the compound results in increased positive regulation of cytosolic calcium ion concentration], in Cerebellar Cortex, Interneurons, Cells, Cultured (PMID 15686499)
- the compound affects the reaction [Daunorubicin results in decreased positive regulation of mitochondrial membrane potential], in Myoblasts, Cardiac, Cell Line (PMID 27816693)
- the compound results in decreased positive regulation of mitochondrial membrane potential, in Myocytes, Cardiac, Cells, Cultured (PMID 27816693)
- the compound results in increased positive regulation of necrotic cell death, in Cerebellar Cortex, Interneurons, Cells, Cultured (PMID 15686499)
- the compound results in increased positive regulation of reactive oxygen species biosynthetic process, in Myocytes, Cardiac, Cells, Cultured (PMID 27816693)
- the compound inhibits the reaction [ANXA2 protein promotes the reaction [[PDGFB protein binds to PDGFB protein] which results in increased positive regulation of vascular associated smooth muscle cell migration]], in Aorta, Myocytes, Smooth Muscle (PMID 21204247)
- the compound inhibits the reaction [[PDGFB protein binds to PDGFB protein] which results in increased positive regulation of vascular associated smooth muscle cell migration], in Aorta, Myocytes, Smooth Muscle (PMID 21204247)
- the compound inhibits the reaction [[PDGFB protein binds to PDGFB protein] which results in increased positive regulation of vascular associated smooth muscle cell proliferation], in Aorta, Myocytes, Smooth Muscle (PMID 21204247)
- benzyloxycarbonylleucyl-leucyl-leucine aldehyde promotes the reaction [the compound results in increased protein oxidation], in Myocytes, Cardiac, Cells, Cultured (PMID 28086193)
- the compound results in increased protein oxidation, in Myocytes, Cardiac, Cells, Cultured (PMID 28086193)
- Oxyquinoline analog promotes the reaction [the compound results in increased protein oxidation], in Myocytes, Cardiac, Cells, Cultured (PMID 28086193)
- pepstatin promotes the reaction [the compound results in increased protein oxidation], in Myocytes, Cardiac, Cells, Cultured (PMID 28086193)
- the compound results in increased reactive oxygen species biosynthetic process, in Cerebellar Cortex, Interneurons, Cells, Cultured (PMID 15686499)
- [the compound results in increased reactive oxygen species biosynthetic process] which results in increased abundance of Hydrogen Peroxide, in Cerebellar Cortex, Interneurons, Cells, Cultured (PMID 15686499)
- [the compound results in increased reactive oxygen species biosynthetic process] which results in increased abundance of Nitric Oxide, in Cerebellar Cortex, Interneurons, Cells, Cultured (PMID 15686499)
- [the compound results in increased reactive oxygen species biosynthetic process] which results in increased abundance of Peroxynitrous Acid, in Cerebellar Cortex, Interneurons, Cells, Cultured (PMID 15686499)
- [the compound results in increased reactive oxygen species biosynthetic process] which results in increased abundance of Superoxides, in Cerebellar Cortex, Interneurons, Cells, Cultured (PMID 15686499)
- the compound results in decreased regulation of blood pressure, in Cardiovascular System (PMID 12126183)
- the compound results in decreased regulation of blood pressure, in Arteries (PMID 8968551)
- the compound results in increased regulation of blood pressure, in Arteries (PMID 8968551)
- the compound results in increased regulation of heart rate, in Heart (PMID 8968551)
- Charybdotoxin inhibits the reaction [the compound inhibits the reaction [Phenylephrine results in increased regulation of membrane potential]], in Mesenteric Arteries, Muscle, Smooth, Vascular (PMID 11429390)
- the compound inhibits the reaction [Phenylephrine results in increased regulation of membrane potential], in Mesenteric Arteries, Muscle, Smooth, Vascular (PMID 11429390)
- Ciclopirox inhibits the reaction [the compound results in decreased regulation of mitochondrial membrane potential], in Astrocytes, Cells, Cultured (PMID 12243770)
- the compound inhibits the reaction [benzyloxycarbonylleucyl-leucyl-leucine aldehyde results in decreased regulation of mitochondrial membrane potential], in PC12 Cells (PMID 15725397)
- the compound results in decreased regulation of mitochondrial membrane potential, in Astrocytes, Cells, Cultured (PMID 12243770)
- [the compound results in decreased abundance of Daunorubicin] which results in decreased response to antineoplastic agent, in Myoblasts, Cardiac, Cell Line (PMID 27816693)
- the compound affects response to oxidative stress, in PC12 Cells (PMID 15725397)
- [[4-Aminopyridine co-treated with 1H-(1,2,4)oxadiazolo(4,3-a)quinoxalin-1-one] co-treated with iberiotoxin] inhibits the reaction [the compound inhibits the reaction [Phenylephrine results in increased vasoconstriction]], in Mesenteric Arteries (PMID 11429390)
- [4-Aminopyridine co-treated with 1H-(1,2,4)oxadiazolo(4,3-a)quinoxalin-1-one] inhibits the reaction [the compound inhibits the reaction [Phenylephrine results in increased vasoconstriction]], in Mesenteric Arteries (PMID 11429390)
- 4-Aminopyridine inhibits the reaction [the compound inhibits the reaction [Phenylephrine results in increased vasoconstriction]], in Mesenteric Arteries (PMID 11429390)
- [Charybdotoxin co-treated with 1H-(1,2,4)oxadiazolo(4,3-a)quinoxalin-1-one] inhibits the reaction [the compound inhibits the reaction [Phenylephrine results in increased vasoconstriction]], in Mesenteric Arteries (PMID 11429390)
- Charybdotoxin inhibits the reaction [the compound inhibits the reaction [Phenylephrine results in increased vasoconstriction]], in Mesenteric Arteries (PMID 11429390)
- [iberiotoxin co-treated with 4-Aminopyridine] inhibits the reaction [the compound inhibits the reaction [Phenylephrine results in increased vasoconstriction]], in Mesenteric Arteries (PMID 11429390)
- iberiotoxin inhibits the reaction [the compound inhibits the reaction [Phenylephrine results in increased vasoconstriction]], in Mesenteric Arteries (PMID 11429390)
- the compound inhibits the reaction [Phenylephrine results in increased vasoconstriction], in Mesenteric Arteries (PMID 11429390)

Compound: linsidomine (MeSH C002385)
